# E2F3 (E2F transcription factor 3)

Organism: Homo sapiens
Source: PhosphoSitePlus regulatory sites

Modified sites with a known effect (1):
- S124 phosphorylation: PALGRGGsGGGGGPP | function: protein stabilization | process: DNA repair, induced; transcription, induced | PMID 26921499

Protein type: Cell cycle regulation; DNA-binding; Transcription factor
UniProt: O00716
